Organism: Homo sapiens
Source: UniProt family, family

Members (4):
CIMAP1A, CIMAP1B, CIMAP1C, CIMAP1D

Category: CIMAP